phytosterol biosynthesis (plants)

Organisms with evidence: Arabidopsis thaliana, Nicotiana benthamiana, Solanum lycopersicum, Glycine max, Oryza sativa, Chlamydomonas reinhardtii, Saccharomyces cerevisiae
Source: MetaCyc

Reaction steps:
1. S-adenosyl-L-methionine + cycloartenol => H+ + S-adenosyl-L-homocysteine + 24-methylenecycloartanol (EC 2.1.1.41; RXN-4021)
   enzyme: sterol methyltransferase [Arabidopsis thaliana], encoded by SMT2 (At1g20330); inhibited by 24-methylenecycloartanol (competitive), sitosterol (competitive), 25-azacycloartenol (noncompetitive), 24-ethylidenelophenol (competitive)
   enzyme: sterol methyltransferase [Arabidopsis thaliana], encoded by SMT1 (At5g13710)
2. 24-methylenecycloartanol + 6 ferrocytochrome b5 + 3 oxygen + 5 H+ => 4α-carboxy-4β,14α-dimethyl-9β,19-cyclo-5α-ergost-24(24^1)-en-3β-ol + 6 ferricytochrome b5 + 4 H2O (EC 1.14.18.10; RXN-19720)
   enzyme: 24-methylenecycloartanol 4α-methyl monooxygenase [Arabidopsis thaliana], encoded by SMO1-3 (At4g22755), SMO1-1 (At4g12110), SMO1-2 (At4g22756)
3. 4α-carboxy-4β,14α-dimethyl-9β,19-cyclo-5α-ergost-24(24^1)-en-3β-ol + NAD+ => cycloeucalenone + NADH + CO2 (EC 1.1.1.418; RXN-11928)
   enzyme: 4α-carboxy-4β,14α-dimethyl-9β,19-cyclo-5α-ergost-24(24^1)-en-3β-ol 3-dehydrogenase [Nicotiana benthamiana], encoded by 3βHSD (Q14RS5)
   enzyme: 3β-hydroxysteroid dehydrogenase / C4-decarboxylase [Arabidopsis thaliana], encoded by 3β-HSD/D1 (At1g47290)
   enzyme: 4α-carboxy-4β,14α-dimethyl-9β,19-cyclo-5α-ergost-24(24^1)-en-3β-ol 3-dehydrogenase [Solanum lycopersicum], encoded by 3βHSD-2 (K4BA43); located in endoplasmic reticulum membrane
   enzyme: 3β-hydroxysteroid dehydrogenase/C4-decarboxylase [Arabidopsis thaliana], encoded by 3β-HSD/D2 (At2g26260)
4. cycloeucalenone + NADPH + H+ => cycloeucalenol + NADP+ (EC 1.1.1.270; RXN-11929)
   enzyme: cycloeucalenone reductase [Solanum lycopersicum], encoded by SDR (Q9LEG3)
   enzyme: cycloeucalenone reductase, gene not recorded (protein sterone reducatase)
5. cycloeucalenol => obtusifoliol (EC 5.5.1.9; CYCLOEUCALENOL-CYCLOISOMERASE-RXN)
   enzyme: cycloeucalenol isomerase [Solanum lycopersicum], encoded by CPI (B6VAZ5)
   enzyme: cycloeucalenol cycloisomerase [Arabidopsis thaliana], encoded by CPI1 (At5g50375)
   enzyme: cycloeucalenol isomerase, gene not recorded (protein cyclopropyl sterol isomerase)
   enzyme: cycloeucalenol cycloisomerase [Nicotiana benthamiana], encoded by CPI
6. obtusifoliol + 3 oxygen + 3 reduced [NADPH-hemoprotein reductase] => 4α-methyl-5α-ergosta-8,14,24(28)-trien-3β-ol + formate + 4 H2O + 3 oxidized [NADPH-hemoprotein reductase] + H+ (EC 1.14.14.154; 1.14.13.70-RXN)
   enzyme: obtusifoliol 14α-demethylase [Arabidopsis thaliana], encoded by CYP51G1 (At1g11680)
   enzyme: obtusifoliol-14α-demethylase, gene not recorded; inhibited by 7-oxo-24-xi(24')-dihydro-obtusifoliol (competitive), methyl-1-(2,2-dimethylindan-1S-yl)-imidazole-5-carboxylate (uncompetitive), 7-oxo-24(25)-dihydro-29-nor-lanosterol (competitive), methyl-1-(2,2-dimethylindan-1R-yl)-imidazole-5-carboxylate (uncompetitive)
7. 4α-methyl-5α-ergosta-8,14,24(28)-trien-3β-ol + NADPH + H+ => 4α-methyl-5α-ergosta-8,24-dien-3β-ol + NADP+ (EC 1.3.1.70; RXN-4144)
   enzyme: 4α-methyl-5α-ergosta-8,14,24(28)-trien-3β-ol reductase [Solanum lycopersicum], encoded by C14-R (K4CQT4)
   enzyme: 4α-methyl-5α-ergosta-8,14,24(28)-dien-3β-ol Δ14-sterol reductase [Arabidopsis thaliana], encoded by FK (At3g52940); inhibited by 15-azasterol
8. 4α-methyl-5α-ergosta-8,24-dien-3β-ol <=> 24-methylidenelophenol (EC 5.3.3.5; RXN-4161)
   enzyme: 4α-methyl-5α-ergosta-8,24-dien-3β-ol isomerase [Solanum lycopersicum], encoded by 8,7 SI (K4CAF3); located in endoplasmic reticulum membrane
   enzyme: 4α-methyl-5α-ergosta-8,14,24(28)-dien-3β-ol Δ8-Δ7-sterol isomerase [Arabidopsis thaliana], encoded by HYD1 (At1g20050)
9. S-adenosyl-L-methionine + 24-methylidenelophenol => H+ + 24-ethylidenelophenol + S-adenosyl-L-homocysteine (EC 2.1.1.143; 2.1.1.143-RXN)
   enzyme: 24-methylenesterol C-methyltransferase, gene not recorded
   enzyme: sterol methyltransferase [Arabidopsis thaliana], encoded by SMT3 (At1g76090)
   enzyme: 24-methylenelophenol-C24-methyltransferase [Arabidopsis thaliana], encoded by SMT2 (At1g20330)
   enzyme: sterol 24C methyltransferase [Glycine max], encoded by SMT2-2 (D2D5G4); activated by (indol-3-yl)acetate
   enzyme: 24-methylenesterol C-methyltransferase [Oryza sativa], encoded by OJ1119_B04.1 (Os07g0206700)
   enzyme: sterol 24C methyltransferase, gene not recorded; activated by (indol-3-yl)acetate
   enzyme: sterol 24C methyltransferase [Oryza sativa], encoded by AF042332
   enzyme: sterol 24C methyltransferase [Glycine max], encoded by SMT2-1
10. 24-ethylidenelophenol + 6 ferrocytochrome b5 + 3 oxygen + 5 H+ => 4α-carboxy-stigmasta-7,24(24^1)-dien-3β-ol + 6 ferricytochrome b5 + 4 H2O (EC 1.14.18.11; RXN-19723)
   enzyme: 24-ethylidenelophenol 4α-methyl monooxygenase [Arabidopsis thaliana], encoded by SMO2-2 (At1g07420), SMO2-1 (At2g29390)
11. 4α-carboxy-stigmasta-7,24(24^1)-dien-3β-ol + NAD+ => avenastenone + NADH + CO2 (EC 1.1.1.418; RXN-11938)
   enzyme: 4α-carboxy-stigmasta-7,24(24^1)-dien-3β-ol dehydrogenase/C4-decarboxylase [Arabidopsis thaliana], encoded by 3β-HSD/D1 (At1g47290), 3β-HSD/D2 (At2g26260)
   enzyme: 4α-carboxy-stigmasta-7,24(24^1)-dien-3β-ol 3-dehydrogenase [Solanum lycopersicum], encoded by 3βHSD-2 (K4BA43); located in endoplasmic reticulum membrane
   enzyme: 4α-carboxy-stigmasta-7,24(24^1)-dien-3β-ol 3-dehydrogenase [Nicotiana benthamiana], encoded by 3βHSD (Q14RS5)
12. avenastenone + NADPH + H+ => avenasterol + NADP+ (EC 1.1.1.270; RXN-11939)
   enzyme: avenastenone reductase, gene not recorded (protein sterone reducatase)
   enzyme: avenastenone reductase [Solanum lycopersicum], encoded by SDR (Q9LEG3)
13. avenasterol + 2 ferrocytochrome b5 + oxygen + 2 H+ => 5-dehydroavenasterol + 2 ferricytochrome b5 + 2 H2O (EC 1.14.19.20; RXN-4209)
   enzyme: avenasterol-desaturase, gene not recorded (protein Δ7-sterol-C5-desaturase)
   enzyme: avenasterol-desaturase [Arabidopsis thaliana], encoded by DWF7
14. 5-dehydroavenasterol + NADPH + H+ => isofucosterol + NADP+ (EC 1.3.1.21; RXN-4210)
   enzyme: 5-dehydroavenasterol Δ7 reductase [Arabidopsis thaliana], encoded by DWF5 (At1g50430); located in endoplasmic reticulum
15. isofucosterol + NADPH + H+ => sitosterol + NADP+ (EC 1.3.1.M20; RXN-20132)
   enzyme: isofucosterol reductase [Arabidopsis thaliana], encoded by DWF1 (At3g19820); located in endoplasmic reticulum
16. sitosterol + a reduced [NADPH-hemoprotein reductase] + oxygen => stigmasterol + an oxidized [NADPH-hemoprotein reductase] + 2 H2O (EC 1.14.19.41; RXN-4243)
   enzyme: sitosterol desaturase [Arabidopsis thaliana], encoded by CYP710A2 (At2g34490)
   enzyme: C-22 sterol desaturase [Arabidopsis thaliana], encoded by CYP710A1 (At2g34500)
17. 24-methylidenelophenol + 3 oxygen + 6 ferrocytochrome b5 + 5 H+ => 4α-carboxy-ergosta-7,24(24^1)-dien-3β-ol + 6 ferricytochrome b5 + 4 H2O (EC 1.14.18.11; RXN-19724)
   enzyme: 24-methylenelophenol methyl 4α-methyl monooxygenase [Arabidopsis thaliana], encoded by SMO2-2 (At1g07420)
   enzyme: 24-methylidenelophenol 4α-methyl monooxygenase [Arabidopsis thaliana], encoded by SMO2-1 (At2g29390)
   follows step 8
18. 4α-carboxy-ergosta-7,24(24^1)-dien-3β-ol + NAD+ => episterone + NADH + CO2 (EC 1.1.1.418; RXN-11933)
   enzyme: 3β-hydroxysteroid dehydrogenase/C4-decarboxylase [Arabidopsis thaliana], encoded by 3β-HSD/D2 (At2g26260)
   enzyme: 4α-carboxy-ergosta-7,24(24^1)-dien-3β-ol 3-dehydrogenase [Solanum lycopersicum], encoded by 3βHSD-2 (K4BA43); located in endoplasmic reticulum membrane
   enzyme: 4α-carboxy-ergosta-7,24(24^1)-dien-3β-ol hydroxysteroid dehydrogenase / C4-decarboxylase [Arabidopsis thaliana], encoded by 3β-HSD/D1 (At1g47290)
   enzyme: 4α-carboxy-ergosta-7,24(24^1)-dien-3β-ol 3-dehydrogenase [Nicotiana benthamiana], encoded by 3βHSD (Q14RS5)
19. episterone + NADPH + H+ => episterol + NADP+ (EC 1.1.1.-; RXN-11934)
   enzyme: episterone reductase [Solanum lycopersicum], encoded by SDR (Q9LEG3)
20. episterol + oxygen + 2 ferrocytochrome b5 + 2 H+ => ergosta-5,7,24(28)-trien-3β-ol + 2 H2O + 2 ferricytochrome b5 (EC 1.14.19.20; RXN3O-218)
   enzyme: episterol C-5 desaturase [Chlamydomonas reinhardtii], encoded by ERG3 (A8JFB0)
   enzyme: C-5 sterol desaturase [Saccharomyces cerevisiae], encoded by ERG3 (YLR056W)
   enzyme: epi-sterol-desaturase, gene not recorded (protein Δ7-sterol-C5-desaturase)
   enzyme: C-5 sterol desaturase [Arabidopsis thaliana], encoded by DWF7
21. ergosta-5,7,24(28)-trien-3β-ol + NADPH + H+ => 24-methylenecholesterol + NADP+ (EC 1.3.1.21; RXN-707)
   enzyme: 5-dehydroepisterol Δ7 reductase [Arabidopsis thaliana], encoded by DWF5 (At1g50430); located in endoplasmic reticulum
22. 24-methylenecholesterol + NADPH + H+ => campesterol + NADP+ (EC 1.3.1.M20; RXN-20131)
   enzyme: 24-methylenecholesterol reductase [Arabidopsis thaliana], encoded by DWF1 (At3g19820); located in endoplasmic reticulum
23. campesterol + NADP+ => H+ + crinosterol + NADPH (EC 1.3.1.-; RXN-4242)
   no enzyme is linked to this step in the database
24. 24-methylenecholesterol + NADPH + H+ => 24-epi-campesterol + NADP+ (EC 1.3.1.71; RXN-22207)
   no enzyme is linked to this step in the database
   follows step 21
25. 24-epi-campesterol + a reduced [NADPH-hemoprotein reductase] + oxygen => brassicasterol + an oxidized [NADPH-hemoprotein reductase] + 2 H2O (EC 1.14.19.41; RXN-8352)
   enzyme: 24-epi-campsterol desaturase [Arabidopsis thaliana], encoded by CYP710A2 (At2g34490)

Genes (30): SMT2, SMT1, SMO1-3, SMO1-1, SMO1-2, 3βHSD, 3β-HSD/D1, 3βHSD-2, 3β-HSD/D2, SDR, CPI, CPI1, CYP51G1, C14-R, FK, 8,7 SI, HYD1, SMT3, SMT2-2, OJ1119_B04.1, AF042332, SMT2-1, SMO2-2, SMO2-1, DWF7, DWF5, DWF1, CYP710A2, CYP710A1, ERG3

Identifier: PWY-2541
Synonyms: plant sterol biosynthesis
Pathway class: Sterol Biosynthesis; Triterpenoid Biosynthesis
Sub-pathways: epoxysqualene biosynthesis
Linked pathways: (2E,6E)-farnesyl diphosphate -> trans, trans-farnesyl diphosphate biosynthesis; campesterol -> brassinolide biosynthesis II -> brassinolide biosynthesis I
Expected taxonomic range: Magnoliopsida
